Vitamin K 2
organism not stated, Comparative Toxicogenomics Database, MeSH D024482

Vitamin K 2 binds to protein:
- NR1I2 (PMID 21561094)
